Organism: Homo sapiens
EC: 7.6.2.-
Location: Mitochondrion inner membrane; Multi-pass membrane protein
General function: Involved in ATP binding
Specific function: May mediate critical mitochondrial transport functions related to heme biosynthesis
Domains: ABC_tran (PF00005), ABC_membrane (PF00664)

## Associated metabolites
Heme

## Gene Ontology
Component: membrane part; intrinsic to membrane; integral to membrane; cell part
Function: nucleoside-triphosphatase activity; transmembrane transporter activity; atpase activity; active transmembrane transporter activity; primary active transmembrane transporter activity; p-p-bond-hydrolysis-driven transmembrane transporter activity; atpase activity, coupled to transmembrane movement of substances; hydrolase activity, acting on acid anhydrides, in phosphorus-containing anhydrides; binding; nucleotide binding; catalytic activity; hydrolase activity; nucleoside binding; purine nucleoside binding; adenyl nucleotide binding; atp binding; pyrophosphatase activity; hydrolase activity, acting on acid anhydrides; transporter activity; adenyl ribonucleotide binding
Process: transmembrane transport; transport; establishment of localization

## References
PMID 15489334, PMID 16710414, PMID 19608861, PMID 16959974, PMID 11829140, PMID 10922475, PMID 7766993, PMID 15215243

Protein: ATP-binding cassette sub-family B member 10, mitochondrial (gene ABCB10, UniProt Q9NRK6, HMDBP08628, locus 1q42.13); also called ABC transporter 10 protein, ATP-binding cassette transporter 10, M-ABC2, Mitochondrial ATP-binding cassette 2